RHEA:84875: (3R)-hydroxy-(7Z,10Z)-hexadecadienoyl-CoA + NAD(+) = 3-oxo-(7Z,10Z)-hexadecadienoyl-CoA + NADH + H(+)

Left side:
- (3R)-hydroxy-(7Z,10Z)-hexadecadienoyl-CoA [(3R,7Z,10Z)-3-hydroxyhexadecadienoyl-CoA(4−)]: CHEBI:233786; formula C37H58N7O18P3S, charge -4; SMILES CCCCC/C=C\C/C=C\CCC[C@@H](O)CC(=O)SCCNC(=O)CCNC(=O)[C@H](O)C(C)(C)COP(=O)([O-])OP(=O)([O-])OC[C@H]1O[C@@H](n2cnc3c(N)ncnc32)[C@H](O)[C@@H]1OP(=O)([O-])[O-]
- NAD(+) [NAD(1−)]: CHEBI:57540; formula C21H26N7O14P2, charge -1; SMILES NC(=O)c1ccc[n+]([C@@H]2O[C@H](COP(=O)([O-])OP(=O)([O-])OC[C@H]3O[C@@H](n4cnc5c(N)ncnc54)[C@H](O)[C@@H]3O)[C@@H](O)[C@H]2O)c1
Right side:
- 3-oxo-(7Z,10Z)-hexadecadienoyl-CoA [3-oxo-(7Z,10Z)-hexadecadienoyl-CoA(4−)]: CHEBI:233788; formula C37H56N7O18P3S, charge -4; SMILES CCCCC/C=C\C/C=C\CCCC(=O)CC(=O)SCCNC(=O)CCNC(=O)[C@H](O)C(C)(C)COP(=O)([O-])OP(=O)([O-])OC[C@H]1O[C@@H](n2cnc3c(N)ncnc32)[C@H](O)[C@@H]1OP(=O)([O-])[O-]
- NADH [NADH(2−)]: CHEBI:57945; formula C21H27N7O14P2, charge -2; SMILES NC(=O)C1=CN([C@@H]2O[C@H](COP(=O)([O-])OP(=O)([O-])OC[C@H]3O[C@@H](n4cnc5c(N)ncnc54)[C@H](O)[C@@H]3O)[C@@H](O)[C@H]2O)C=CC1
- H(+) [hydron]: CHEBI:15378; formula H, charge 1; SMILES [H+]
Reaction SMILES (left to right): CCCCC/C=C\C/C=C\CCC[C@@H](O)CC(=O)SCCNC(=O)CCNC(=O)[C@H](O)C(C)(C)COP(=O)([O-])OP(=O)([O-])OC[C@H]1O[C@@H](N2C=NC3=C2N=CN=C3N)[C@H](O)[C@@H]1OP(=O)([O-])[O-].NC(=O)C1=CC=C[N+]([C@@H]2O[C@H](COP(=O)([O-])OP(=O)([O-])OC[C@H]3O[C@@H](N4C=NC5=C4N=CN=C5N)[C@H](O)[C@@H]3O)[C@@H](O)[C@H]2O)=C1>>CCCCC/C=C\C/C=C\CCCC(=O)CC(=O)SCCNC(=O)CCNC(=O)[C@H](O)C(C)(C)COP(=O)([O-])OP(=O)([O-])OC[C@H]1O[C@@H](N2C=NC3=C2N=CN=C3N)[C@H](O)[C@@H]1OP(=O)([O-])[O-].NC(=O)C1=CN([C@@H]2O[C@H](COP(=O)([O-])OP(=O)([O-])OC[C@H]3O[C@@H](N4C=NC5=C4N=CN=C5N)[C@H](O)[C@@H]3O)[C@@H](O)[C@H]2O)C=CC1.[H+]
Status: preliminary, chemically balanced.
Comment: Inferred from experimental evidence in parent RHEA:78935.
Specific form of: a long-chain (3R)-hydroxyacyl-CoA + NAD(+) = a long-chain 3-oxo-fatty acyl-CoA + NADH + H(+) (RHEA:78935)

Enzymes curated in Swiss-Prot (3 proteins, 3 organisms):
- Homo sapiens (Human): HSD17B4, Peroxisomal multifunctional enzyme type 2 (P51659; physiological direction left-to-right; curator inference; PMID:15060085)
- Mus musculus (Mouse): Hsd17b4, Peroxisomal multifunctional enzyme type 2 (P51660; physiological direction left-to-right; by similarity)
- Rattus norvegicus (Rat): Hsd17b4, Peroxisomal multifunctional enzyme type 2 (P97852; physiological direction left-to-right; by similarity)

Literature: PMID:35951481
